Organism: Escherichia coli K-12 MG1655
Source: ECMDB

Metabolites:
D-Glucose

Pathway: Operon: arabinose inactivation (PW001879)